EPB41L5: innate immunity interactions
Curated in InnateDB. Organism: Homo sapiens.

APP physically associates with EPB41L5 (physical association). protein array, PMID 21832049